Ortholog: RING finger protein 151
KEGG ortholog K24148
Symbol: RNF151

Functional classification
- KEGG Orthology (KO) > Brite Hierarchies > Protein families: signaling and cellular processes > Cilium and associated proteins
- Cilium and associated proteins > Motile cilia and associated proteins > Sperm associated proteins

Genes in model organisms
- Homo sapiens (human): RNF151
- Mus musculus (house mouse): Rnf151
- Rattus norvegicus (rat): Rnf151
- Danio rerio (zebrafish): rnf151, rnf41l

References
- Nian H et al. RNF151, a testis-specific RING finger protein, interacts with dysbindin. Arch Biochem Biophys 465:157-63 (2007) doi:10.1016/j.abb.2007.05.013
